EC 3.1.1.1: carboxylesterase (BRENDA) (part 11 of 22)
Reaction: a carboxylic ester + H2O = an alcohol + a carboxylate

Cordova, J.; Ryan, J.D.; Boonyaratanakornkit, B.B.; Clark, D.S. Esterase activity of bovine serum albumin up to 160 °C: A new benchmark for biocatalysis (2008), Enzyme Microb. Technol., 42, 278-283.
Organisms: Bos taurus
Substrates and products: 4-methylumbelliferyl butyrate + H2O -> 4-methylumbelliferol + butyrate; 4-methylumbelliferyl oleate + H2O -> 4-methylumbelliferol + oleate; 4-nitrophenyl acetate + H2O -> 4-nitrophenol + acetate; 4-nitrophenyl butyrate + H2O -> 4-nitrophenol + butyrate; 4-nitrophenyl caprate + H2O -> 4-nitrophenol + caprate; 4-nitrophenyl caproate + H2O -> 4-nitrophenol + caproate; 4-nitrophenyl caprylate + H2O -> 4-nitrophenol + caprylate (highest activity); 4-nitrophenyl laurate + H2O -> 4-nitrophenol + laurate; 4-nitrophenyl myristate + H2O -> 4-nitrophenol + myristate; 4-nitrophenyl palmitate + H2O -> 4-nitrophenol + palmitate; 4-nitrophenyl propionate + H2O -> 4-nitrophenol + propionate; triglycerides are not hydrolyzed; palmitin + H2O -> ?; Tween 20 + H2O -> ?; Tween 80 + H2O -> ?
KM: 0.0031 mM for 4-nitrophenyl palmitate (at 70°C); 0.0191 mM for 4-nitrophenyl palmitate (at 150°C)
kcat: 0.00318 s-1 for 4-nitrophenyl palmitate (at 70°C); 0.424 s-1 for 4-nitrophenyl palmitate (at 150°C)
pH optimum: 9.5
Thermal stability: 70-160 °C (bovine serum albumin exhibits a 133fold increase in its turnover number toward 4-nitrophenyl palmitate from 70 to 150°C, at 160°C a slight decrease in esterase activity is observed)
Stability: esterase activity diminishes to 50% upon disruption of the protein's disulfide bridges and disappears completely when digested by proteases
Organic solvents: SDS (for solutions containing 0.05 mM substrate, the optimal SDS concentration is 2.8 mM, and increasing the SDS concentration to 22 mM leads to complete inhibition of activity, solutions containing 0.5 mM substrate display optimal activity in 5.6 mM SDS and near complete inhibition observed in 65 mM SDS); urea (bovine serum albumin esterase activity is retained in 8 M urea)

Xie, G.; Liu, M.; Zhu, H.; Lei, B. Esterase SeE of Streptococcus equi ssp. equi is a novel nonspecific carboxylic ester hydrolase (2008), FEMS Microbiol. Lett., 289, 181-186.
Organisms: Streptococcus equi
Protein: see (B5THG6) (subspecies Streptococcus equi equi)
Substrates and products: 4-nitrophenyl acetate + H2O -> 4-nitrophenol + acetate; acetylsalicylic acid + H2O -> salicylic acid + acetate; ethyl acetate + H2O -> ethanol + acetate; does not hydrolyze ethyl butyrate, trioctanoin, vinyl laurate, acetylcholine, and triglycerides; triacetin + H2O -> acetic acid + glycerol; tributyrin + H2O -> butanoate + glycerol; tripropionin + H2O -> propionic acid + glycerol; vinyl butyrate + H2O -> vinyl alcohol + butyrate; vinyl propionate + H2O -> vinyl alcohol + propionate
Inhibitors (-): diisopropylfluorophosphate (complete inhibition at 0.01 mM)
KM: 3.3 mM for Acetylsalicylic acid (in 2.0 mM Tris-HCl, pH 7.6, at 25°C); 29 mM for tripropionin (in 2.0 mM Tris-HCl, pH 7.6, at 25°C); 56 mM for ethyl acetate (in 2.0 mM Tris-HCl, pH 7.6, at 25°C); 68 mM for vinyl propionate (in 2.0 mM Tris-HCl, pH 7.6, at 25°C); 203 mM for Triacetin (in 2.0 mM Tris-HCl, pH 7.6, at 25°C)
Specific activity: 3 µmol/min/mg (using tributyrin as substrate, at 25°C); 24 µmol/min/mg (using vinyl butyrate as substrate, at 25°C); 44 µmol/min/mg (using acetylsalicyclic acid as substrate, at 25°C); 68 µmol/min/mg (using ethyl acetate as substrate, at 25°C); 149 µmol/min/mg (using tripropionin as substrate, at 25°C); 513 µmol/min/mg (using triacetin as substrate, at 25°C); 815 µmol/min/mg (using vinyl propionate as substrate, at 25°C)
pH optimum: 7
Temperature optimum: 40 °C
pH stability: 4-9 (the activities of SeE after 1 h incubation at pH 4 and 5 are less than 20% of the activity of SeE after 1 h incubation at pH 7, whereas only a slight decrease is observed after incubation at pH 8 and 9)
Thermal stability: 50-60 °C (the reaction rates dramatically slow down with time at 50 and 60°C)
Cloning: expressed in Escherichia coli strain BL21
Purification: Ni-NTA agarose column chromatography and DEAE-Sepharose column chromatography
Names used: SeE

Aurilia, V.; Parracino, A.; DAuria, S. Microbial carbohydrate esterases in cold adapted environments (2008), Gene, 410, 234-240.
Organisms: Pseudoalteromonas haloplanktis, Pseudoalteromonas haloplanktis TAC 125
Substrates and products: 4-methylumbelliferyl p-trimethylammoniocinnamate chloride + H2O -> 4-methylumbelliferol + p-trimethylammoniocinnamate chloride [Pseudoalteromonas haloplanktis, Pseudoalteromonas haloplanktis TAC 125]; 4-nitrophenyl acetate + H2O -> 4-nitrophenol + acetate [Pseudoalteromonas haloplanktis, Pseudoalteromonas haloplanktis TAC 125]; alpha-naphthyl acetate + H2O -> alpha-naphthol + acetate [Pseudoalteromonas haloplanktis, Pseudoalteromonas haloplanktis TAC 125]; beta-naphthyl acetate + H2O -> beta-naphthol + acetate [Pseudoalteromonas haloplanktis, Pseudoalteromonas haloplanktis TAC 125]; the enzyme does not show any activity towards p-nitrophenyl esanoate and p-nitrophenyl dodecanoate [Pseudoalteromonas haloplanktis, Pseudoalteromonas haloplanktis TAC 125]
Metals and ions: Ca2+ (stimulates the enzyme activity) [Pseudoalteromonas haloplanktis]; Mg2+ (stimulates the enzyme activity) [Pseudoalteromonas haloplanktis]; Mn2+ (stimulates the enzyme activity) [Pseudoalteromonas haloplanktis]
Inhibitors (-): the enzyme activity is not affected by the presence of 5.0 mM phenylmethylsulfonyl fluoride [Pseudoalteromonas haloplanktis]
pH optimum: 8 [Pseudoalteromonas haloplanktis]
Temperature optimum: 20 °C [Pseudoalteromonas haloplanktis]
Thermal stability: 4-20 °C (the enzyme, incubated at 20°C, shows a partial de-activation after 12 h, the enzyme incubated at 4°C displays a constant activity over a 3 days period) [Pseudoalteromonas haloplanktis]
Organic solvents: SDS (the enzyme activity is not affected by the presence of SDS at up 0.1%) [Pseudoalteromonas haloplanktis]
Cloning: expressed in Escherichia coli [Pseudoalteromonas haloplanktis]
Names used: triacylglycerol hydrolase [Pseudoalteromonas haloplanktis]

Alon, M.; Alon, F.; Nauen, R.; Morin, S. Organophosphates resistance in the B-biotype of Bemisia tabaci (Hemiptera: Aleyrodidae) is associated with a point mutation in an ace1-type acetylcholinesterase and overexpression of carboxylesterase (2008), Insect Biochem. Mol. Biol., 38, 940-949.
Organisms: Bemisia tabaci
Protein: coe1 (B3SST1), coe2 (B3SST2) (fragments; sweetpotato whitefly, strains SUD-S and B-ref)
Substrates and products: alpha-naphthyl acetate + H2O -> alpha-naphthol + acetate
Names used: COE

Cao, C.; Zhang, J.; Gao, X.; Liang, P.; Guo, H. Differential mRNA expression levels and gene sequences of carboxylesterase in both deltamethrin resistant and susceptible strains of the cotton aphid, Aphis gossypii (2008), Insect Sci., 15, 209-216.
Organisms: Aphis gossypii
Protein: CarE-YS3 (O76177), CarE-S (Q95UJ4)
Substrates and products: alpha-naphthyl acetate + H2O -> alpha-naphthol + acetate; alpha-naphthyl butyrate + H2O -> alpha-naphthol + butyrate; beta-naphthyl acetate + H2O -> beta-naphthol + acetate
Activators (+): up-regulation of the carboxylesterase gene may be responsible for the development of resistance in cotton aphids to deltamethrin
Cloning: expressed in Escherichia coli strain JM109
Names used: CarE

Oboh, O.T.; Lamango, N.S. Liver prenylated methylated protein methyl esterase is the same enzyme as Sus scrofa carboxylesterase (2008), J. Biochem. Mol. Toxicol., 22, 51-62.
Organisms: Sus scrofa
Substrates and products: 4-nitrophenyl acetate + H2O -> 4-nitrophenol + acetate; benzoyl-Gly-farnesyl-L-cysteine methyl ester + H2O -> ?; hydrocinnamoyl farnesyl-L-cysteine methyl ester + H2O -> N-(3-phenylpropanoyl)-S-[(2E,6E)-3,7,11-trimethyldodeca-2,6,10-trien-1-yl]-L-cysteine + methanol
Inhibitors (-): (3S)-1-chloro-3-tosylamido-7-amino-2-heptanone (73.6% residual activity at 1 mM); asulam (91.7% residual activity at 1 mM); benzil (38% residual activity at 1 mM); ebelactone A (inhibits more than 80% of the enzyme at 1 mM); ebelactone B (complete inhibition at 1 mM); L-4-tosylamino-2-phenylethyl chloromethyl ketone (inhibits more than 80% of the enzyme at 1 mM); L-Leu-chloromethyl ketone (60.4% residual activity at 1 mM); not inhibited by benzyl carbamate; N-(methoxysuccinyl)-L-Ala-L-Ala-L-Pro-L-Val chloromethyl ketone (61.8% residual activity at 1 mM); N-alpha-tosyl-L-Lys chloromethyl ketone (98.6% residual activity at 1 mM); N-carbobenzyloxy-L-Phe chloromethyl ketone (57% residual activity at 1 mM); paraoxon (complete inhibition at 1 mM); phenylmethylsulfonyl fluoride (complete inhibition at 1 mM); tosyl-L-phenylalanine chloromethyl ketone (inhibits more than 80% of the enzyme at 1 mM)
KM: 0.025 mM for hydrocinnamoyl farnesyl-L-cysteine methyl ester; 0.033 mM for benzoyl-Gly-farnesyl-L-cysteine methyl ester
Specific activity: 0.0004 µmol/min/mg (crude extract); 0.00529 µmol/min/mg (after 13.23fold purification)
Source tissue: liver
Molecular weight: 57000 Da (SDS-PAGE)
Purification: DEAE ion-exchange column chromatography, Q-Sepharose column chromatography, phenyl Sepharose column chromatography, Superdex 200 gel filtration, and Cu2+-charged immobilized metal ion affinity chromatography
Names used: PPMTase; prenylated methylated protein methyl esterase

Yoshii, K.; Tonogai, Y.; Katakawa, J.; Ueno, H.; Nakamuro, K. Characterization and malathion degradability of carboxylesterase in wheat kernels (2008), J. Health Sci., 54, 535-543.
Organisms: Triticum aestivum
Substrates and products: 4-nitrophenyl acetate + H2O -> 4-nitrophenol + acetate; alpha-naphthyl acetate + H2O -> 1-naphthol + acetate; malathion + H2O -> malathion alpha-monocarboxylic acid + malathion beta-monocarboxylic acid
Inhibitors (-): 2-mercaptoethanol (reversible inhibition); diisopropyl fluorophosphate (reversible inhibition); dithiothreitol (reversible inhibition); eserine (reversible inhibition); not affected by EDTA; paraoxon (reversible inhibition); phenylmethylsulfonyl fluoride (reversible inhibition); reduced glutathione (reversible inhibition)

Kim, S.B.; Lee, W.; Ryu, Y.W. Cloning and characterization of thermostable esterase from Archaeoglobus fulgidus (2008), J. Microbiol., 46, 100-107.
Organisms: Archaeoglobus fulgidus
Protein: strain DSM 4304
Substrates and products: 4-nitrophenyl acetate + H2O -> 4-nitrophenol + acetate; 4-nitrophenyl butyrate + H2O -> 4-nitrophenol + butyrate (highest activity); ketoprofen ethyl ester + H2O -> ketoprofen + ethanol
KM: 1.6 mM for ketoprofen ethyl ester
Subunits: monomer (1 * 27500, gel filtration)
Molecular weight: 27500 Da (gel filtration)
pH optimum: 7-8
Temperature optimum: 70 °C (using ketoprofen ethyl ester as substrate); 80 °C (using 4-nitrophenyl butyrate as substrate)
pH stability: 3-12 (enzyme activity decreases above pH 8.0, no enzyme activity is observed at pH 3.0 and 12.0)
Thermal stability: 65-90 °C (more than 90% activity remains at 65°C or 70°C, 10% of activity remains after 3 h incubation at 90°C using ketoprofen ethyl ester as substrate)
Organic solvents: Triton X-100 (960% increase of activity in the presence of Triton X-100); Triton X-15 (110% increase of activity in the presence of Triton X-15); Triton X-165 (1649% increase of activity in the presence of Triton X-15); Triton X-305 (1528% increase of activity in the presence of Triton X-15); Triton X-45 (562% increase of activity in the presence of Triton X-15); Tween (more than 1200% increase of activity in the presence of Tween 20, 40, 60 or 80)
Cloning: expressed in Escherichia coli
Purification: Ni-NTA column chromatography
Names used: Est-AF

Correia, M.A.; Prates, J.A.; Bras, J.; Fontes, C.M.; Newman, J.A.; Lewis, R.J.; Gilbert, H.J.; Flint, J.E. Crystal structure of a cellulosomal family 3 carbohydrate esterase from Clostridium thermocellum provides insights into the mechanism of substrate recognition (2008), J. Mol. Biol., 379, 64-72.
Organisms: Acetivibrio thermocellus
Substrates and products: 4-nitrophenyl acetate + H2O -> 4-nitrophenol + acetate; alpha-naphthyl acetate + H2O -> alpha-naphthol + acetate; the enzyme does not attack cephalosporin C, N-acetyl-glucosamine, acetyl deoxyadenosine, aryl-ferulates and aryl-coumorates
KM: 1.5 mM for 4-nitrophenyl acetate (mutant enzyme D205N); 1.8 mM for 4-nitrophenyl acetate (mutant enzyme D205A)
kcat: 0.175 s-1 for 4-nitrophenyl acetate (mutant enzyme D205N); 0.665 s-1 for 4-nitrophenyl acetate (mutant enzyme D205A)
Variants: D205A (mutant shows decreased activity compared to the wild type enzyme); D205N (mutant shows decreased activity compared to the wild type enzyme); H208A (mutant displays no significant catalytic activity); S44A (mutant displays no significant catalytic activity)
pH optimum: 7
Thermal stability: 70-74 °C (isozymr Ces3-1 retains maximum catalytic activity when incubated for 15 min up to 70°C, after which the esterase is rapidly inactivated displaying no activity after treatment at 74°C for 15 min)
Cloning: expressed in Escherichia coli BL21 cells
Names used: Acetyl esterase; Ces3-1

Takahashi, S.; Katoh, M.; Saitoh, T.; Nakajima, M.; Yokoi, T. Allosteric kinetics of human carboxylesterase 1: species differences and interindividual variability (2008), J. Pharm. Sci., 97, 5434-5445.
Organisms: Homo sapiens, Rattus norvegicus
Protein: CES1 (P23141) [Homo sapiens]
Substrates and products: 4-nitrophenyl acetate + H2O -> 4-nitrophenol + acetate [Rattus norvegicus, Homo sapiens]; derapril + H2O -> N-[(1S)-1-carboxy-3-phenylpropyl]-L-alanyl-N-(2,3-dihydro-1H-inden-2-yl)glycine + ethanol [Rattus norvegicus, Homo sapiens]; imidapril + H2O -> imidaprilat + ? [Rattus norvegicus, Homo sapiens]; does not utilize oxybutynin [Rattus norvegicus]; oxybutynin + H2O -> 2-cyclohexyl-2-phenylglycolic acid + ? [Homo sapiens]
KM: 0.028 mM for derapril (enzyme from jejunum microsomes) [Rattus norvegicus]; 0.033 mM for derapril (enzyme from liver microsomes) [Rattus norvegicus]; 0.041 mM for derapril (enzyme from jejunum cytosol) [Rattus norvegicus]; 0.094 mM for oxybutynin (enzyme from liver cytosol) [Homo sapiens]; 0.101 mM for derapril (enzyme from liver cytosol) [Rattus norvegicus]; 0.123 mM for oxybutynin (enzyme from liver cytosol) [Homo sapiens]; 0.245 mM for imidapril (enzyme from liver microsomes) [Homo sapiens]; 0.346 mM for imidapril (enzyme from jejunum microsomes) [Rattus norvegicus]; 0.382 mM for imidapril (enzyme from jejunum cytosol) [Rattus norvegicus]; 0.397 mM for imidapril (enzyme from liver cytosol) [Homo sapiens]; 0.46 mM for derapril (enzyme from liver microsomes) [Homo sapiens]; 1.118 mM for derapril (enzyme from liver cytosol) [Homo sapiens]
Localisation: cytosol [Rattus norvegicus, Homo sapiens]; microsome [Rattus norvegicus, Homo sapiens]
Source tissue: jejunum [Rattus norvegicus]; liver [Rattus norvegicus, Homo sapiens]
Names used: carboxylesterase 1 [Rattus norvegicus, Homo sapiens]; CES1 [Rattus norvegicus, Homo sapiens]

Baffi, M.A.; Lino de Souza, G.R.; Soares de Sousa, C.; Ceron, C.R.; Bonetti, A.M. Esterase enzymes involved in pyrethroid and organophosphate resistance in a Brazilian population of Riphicephallus (Boophilus) microplus (Acari, Ixodidae) (2008), Mol. Biochem. Parasitol., 160, 70-73.
Organisms: Rhipicephalus microplus
Substrates and products: 4-nitrophenyl acetate + H2O -> 4-nitrophenol + acetate; alpha-naphthyl acetate + H2O -> alpha-naphthol + acetate
Inhibitors (-): malathione; not affected by eserine sulfate, copper sulfate, and p-chloromercurybenzoate; phenylmethylsulfonyl fluoride
Names used: CaE; EST-3 (isozyme); EST-4 (isozyme)

Hosokawa, M. Structure and catalytic properties of carboxylesterase isozymes involved in metabolic activation of prodrugs (2008), Molecules, 13, 412-431.
Organisms: Canis lupus familiaris, Cavia porcellus, Mesocricetus auratus, Mus musculus, Rattus norvegicus, Homo sapiens
Protein: CES1 (P23141) [Homo sapiens]
Substrates and products: 4-nitrophenyl acetate + H2O -> 4-nitrophenol + acetate [Cavia porcellus, Mus musculus, Rattus norvegicus, Canis lupus familiaris, Mesocricetus auratus, Homo sapiens]; capecitabin + H2O -> ? [Cavia porcellus, Mus musculus, Rattus norvegicus, Canis lupus familiaris, Mesocricetus auratus, Homo sapiens]; cilazapril + H2O -> ? [Cavia porcellus, Mus musculus, Rattus norvegicus, Canis lupus familiaris, Mesocricetus auratus, Homo sapiens]; cocaine + H2O -> ecgonine methyl ester + benzoate (specific substrate for isozyme CES1) [Cavia porcellus, Mus musculus, Rattus norvegicus, Canis lupus familiaris, Mesocricetus auratus, Homo sapiens]; cocaine + H2O -> ecgonine methyl ester + benzoate (the substrate is more specific for isozyme CES2 than for CES1) [Cavia porcellus, Mus musculus, Rattus norvegicus, Canis lupus familiaris, Mesocricetus auratus, Homo sapiens]; CPT-11 + H2O -> SN-38 + ? (the substrate is more specific for isozyme CES2 than for CES1) [Cavia porcellus, Mus musculus, Rattus norvegicus, Canis lupus familiaris, Mesocricetus auratus, Homo sapiens]; heroin + H2O -> 6-monoacetylmorphine + acetate (the substrate is more specific for isozyme CES2 than for CES1) [Cavia porcellus, Mus musculus, Rattus norvegicus, Canis lupus familiaris, Mesocricetus auratus, Homo sapiens]; imidapril + H2O -> ? (the substrate is more specific for isozyme CES2 than for CES1) [Cavia porcellus, Mus musculus, Rattus norvegicus, Canis lupus familiaris, Mesocricetus auratus, Homo sapiens]; meperidine + H2O -> ? (specific substrate for isozyme CES1) [Cavia porcellus, Mus musculus, Rattus norvegicus, Canis lupus familiaris, Mesocricetus auratus, Homo sapiens]; methylphenidate + H2O -> ? (specific substrate for isozyme CES1) [Cavia porcellus, Mus musculus, Rattus norvegicus, Canis lupus familiaris, Mesocricetus auratus, Homo sapiens]; methylprednisolone 21-hemisuccinate + H2O -> ? (the substrate is more specific for isozyme CES2 than for CES1) [Cavia porcellus, Mus musculus, Rattus norvegicus, Canis lupus familiaris, Mesocricetus auratus, Homo sapiens]; oseltamivir + H2O -> ? (specific substrate for isozyme CES1) [Cavia porcellus, Mus musculus, Rattus norvegicus, Canis lupus familiaris, Mesocricetus auratus, Homo sapiens]; quinapril + H2O -> ? [Cavia porcellus, Mus musculus, Rattus norvegicus, Canis lupus familiaris, Mesocricetus auratus, Homo sapiens]; temocapril + H2O -> ? (specific substrate for isozyme CES1) [Cavia porcellus, Mus musculus, Rattus norvegicus, Canis lupus familiaris, Mesocricetus auratus, Homo sapiens]
Activators (+): di(2-ethylhexyl)phthalate (induced by di(2-ethylhexyl)phthalate) [Mus musculus]
Localisation: endoplasmic reticulum [Homo sapiens]; microsome [Cavia porcellus, Mus musculus, Rattus norvegicus, Canis lupus familiaris, Mesocricetus auratus, Homo sapiens]
Source tissue: kidney (CES1 and CES2 are strongly expressed in liver) [Mus musculus]; kidney (CES1 but not CES2 is strongly expressed in kidney) [Rattus norvegicus, Mesocricetus auratus]; kidney (predominant expression of CES1 in kidney) [Cavia porcellus]; kidney (predominant expression of isozyme CES2) [Homo sapiens]; liver (CES1 and CES2 are expressed in liver) [Canis lupus familiaris]; liver (CES1 and CES2 are strongly expressed in liver) [Mus musculus]; liver (CES1 but not CES2 is expressed in liver) [Cavia porcellus]; liver (CES1 but not CES2 is strongly expressed in liver) [Rattus norvegicus, Mesocricetus auratus]; liver (most of all CES1 family, except CES1G, are mainly expressed in liver) [Homo sapiens]; lung (CES1 but not CES2 is strongly expressed in lung) [Rattus norvegicus]; lung (predominant expression of CES1 in lung) [Canis lupus familiaris]; lung (predominant expression of isozyme CES1) [Mus musculus, Homo sapiens]; not detected in small intestine [Canis lupus familiaris]; not expressed in lung [Mesocricetus auratus]; small intestine (CES2 but not CES1 is strongly expressed in small intestine) [Rattus norvegicus, Mesocricetus auratus]; small intestine (predominant expression of CES1 in small intestine) [Cavia porcellus]; small intestine (predominant expression of isozyme CES2) [Mus musculus, Homo sapiens]
Post-translational modification: glycoprotein (most CES isozymes are glycoproteins, and the carbohydrate chain is required for the enzyme activity) [Cavia porcellus, Mus musculus, Rattus norvegicus, Canis lupus familiaris, Mesocricetus auratus, Homo sapiens]
Names used: acylcarnitine hydrolase [Mus musculus]; CES1 (isozyme) [Cavia porcellus, Mus musculus, Rattus norvegicus, Canis lupus familiaris, Mesocricetus auratus, Homo sapiens]; CES2 (isozyme) [Cavia porcellus, Mus musculus, Rattus norvegicus, Canis lupus familiaris, Mesocricetus auratus, Homo sapiens]

Fukami, T.; Nakajima, M.; Maruichi, T.; Takahashi, S.; Takamiya, M.; Aoki, Y.; McLeod, H.L.; Yokoi, T. Structure and characterization of human carboxylesterase 1A1, 1A2, and 1A3 genes (2008), Pharmacogenet. Genomics, 18, 911-920.
Organisms: Homo sapiens
Protein: CES1 (P23141)
Localisation: cytosol; endoplasmic reticulum; microsome
Source tissue: blood; liver
Names used: CES1A (isoform); CES1A1 (precursor of CES1A); CES1A2 (precursor of CES1A)

Karanth, S.; Holbrook, T.; MacAllister, C.; Pope, C.N. Selective inhibition of butyrylcholinesterase in vivo in horses by the feed-through larvacide Equitrol (2008), Regul. Toxicol. Pharmacol., 50, 200-205.
Organisms: Equus caballus
Substrates and products: alpha-naphthyl acetate + H2O -> alpha-naphthol + acetate
Inhibitors (-): not affected by Equitrol exposure; tetrachlorvinphos
IC50: 0.027 mM for tetrachlorvinphos (at 37°C)
Source tissue: plasma

Brzezinski, M.R.; Abraham, T.L.; Stone, C.L.; Dean. R.A.; Bosron, W.F. Purification and characterization of a human liver cocaine carboxylesterase that catalyzes the production of benzoylecgonine and the formation of cocaethylene from alcohol and cocaine (1994), Biochem. Pharmacol., 48, 1747-1755.
Organisms: Homo sapiens
Substrates and products: 4-methylumbelliferyl acetate + H2O -> 4-methylumbelliferone + acetate; cocaine + H2O -> O-benzoylecgonine + methanol; the enzyme also catalyzes the ethyl transesterification of cocaine with ethanol to form cocaethylene
Source tissue: liver
Post-translational modification: glycoprotein
Subunits: trimer (3 * 59000, SDS-PAGE)
Molecular weight: 59000 Da (3 * 59000, SDS-PAGE); 170000 Da (gel filtration)
pI: 5.8 (isoelectric focusing)
Names used: cocaine:benzoylecgonine esterase

Bencharit, S.; Morton, C.L.; Xue, Y.; Potter, P.M.; Redinbo, M.R. Structural basis of heroin and cocaine metabolism by a promiscuous human drug-processing enzyme (2003), Nat. Struct. Biol., 10, 349-356.
Organisms: Homo sapiens
Protein: CES1 (P23141)
Substrates and products: 6-monoacetylmorphine + H2O -> morphine + acetate (hCE1 can metabolize the conversion of heroin to both 6-monoacetylmorphine and morphine. hCE1 is able to catalyze both reactions, but it is more efficient at the hydrolysis of heroin to 6-monoacetylmorphine, the first step of heroin metabolism); cocaine + H2O -> O-benzoylecgonine + methanol (the enzyme is site- and stereospecific for hydrolysis and transesterification of the methyl ester linkage on R-cocaine); heroin + H2O -> 6-monoacetylmorphine + acetate (hCE1 can metabolize the conversion of heroin to both 6-monoacetylmorphine and morphine. hCE1 is able to catalyze both reactions, but it is more efficient at the hydrolysis of heroin to 6-monoacetylmorphine, the first step of heroin metabolism); hCE1 catalyzes the transesterification of cocaine with ethanol to generate cocaethylene. Carboxylesterase 1 (hCE1) is a broad-spectrum bioscavenger that catalyzes the hydrolysis of heroin and cocaine, and the detoxification of organophosphate chemical weapons, such as sarin, soman and tabun. hCE1 prefers methyl ester- or acetyl-type linkages within its small, rigid pocket and bulky groups within the large, flexible pocket. The small, rigid pocket in hCE1 is selective, whereas its large, flexible pocket is promiscuous with regard to substrate specificity. Together, these pockets allow hCE1 to act on structurally distinct compounds containing either large or small alcohol substituent groups
Inhibitors (-): (R)-cocaine; cocaethylene
Post-translational modification: glycoprotein
Subunits: hexamer (trimer-hexamer equilibrium); trimer (trimer-hexamer equilibrium)
Crystal structure: crystallized in the presence of either 10 mM naloxone methiodide or 100 mM homatropine using sitting drop vapor diffusion at 22°C. Overview of hCE1 structures, crystal structures of the hCE1 glycoprotein in complex with the cocaine analog homatropine and the heroin analog naloxone provide details about narcotic metabolism in humans. The hCE1 active site contains both specific and promiscuous compartments, which enable the enzyme to act on structurally distinct chemicals. A selective surface ligand-binding site regulates the trimer-hexamer equilibrium of hCE1 and allows each hCE1 monomer to bind two narcotic molecules simultaneously
Application: medicine (the bioscavenger properties of hCE1 can likely be used to treat both narcotic overdose and chemical weapon exposure)
Names used: carboxylesterase 1; HCE1

Crow, J.A.; Herring, K.L.; Xie, S.; Borazjani, A.; Potter, P.M.; Ross, M.K. Inhibition of carboxylesterase activity of THP1 monocytes/macrophages and recombinant human carboxylesterase 1 by oxysterols and fatty acids (2010), Biochim. Biophys. Acta, 1801, 31-41.
Organisms: Homo sapiens
Protein: isozymes CES1 and CES2
Natural substrates and products: xenobiotic substrates are pyrethroid insecticides
Substrates and products: 4-nitrophenyl valerate + H2O -> 4-nitrophenol + valerate
Inhibitors (-): (10Z)-hexadecenoic acid; (5Z,8Z,11Z,14Z)-eicosatetraenoic acid; (6Z,9Z,12Z)-octadecatrienoic acid; (9Z)-octadecenoic acid; (9Z)-tetradecenoic acid; (9Z,12Z)-octadecadienoic acid; 11,12-epoxy-(5Z,8Z,14Z)-eicosatrienoic acid; 14,15-epoxy-(5Z,8Z,11Z)-eicosatrienoic acid; 15-deoxy-DELTA12,14-prostaglandin J2; 22(R)-hydroxycholesterol (slight inhibition of CES1, not CES2); 24(S),25-epoxycholesterol (inhibits only CES1, not CES2); 24(S)-hydroxycholesterol (slight inhibition of CES1, not CES2); 25-hydroxycholesterol (slight inhibition of CES1, not CES2); 27-Hydroxycholesterol (partially noncompetitive inhibitor of recombinant CES1, impaires intracellular CES1 activity following treatment of intact THP1 cells. No inhibition of CES2); 7-oxocholesterol (slight inhibition of CES1, not CES2); arachidonic acid (most potent fatty acid inhibitor of recombinant CES1 acting by a noncompetitive mechanism, overview. The inhibition is reversible by bovine serum albumin); benzil (inhibition of CES1 in THP-1 cells); bioresmethrin (a pyrethroid insecticide); cholesterol (slight inhibition of CES1, not CES2); hexadecanoic acid; unsaturated fatty acids are better inhibitors of CES1 activity than saturated fatty acids, CES2 activity is unaffected by any fatty acid; octadecanoic acid; paraoxon (inhibition of CES1 in THP-1 cells); prostaglandin E2; prostaglandin F2alpha; tetradecanoic acid; trans-permethrin (a pyrethroid insecticide)
Ki: inhibition kinetics; 0.00001 mM for 27-Hydroxycholesterol (pH 7.4, 37°C, recombinant CES1); 0.0018 mM for arachidonic acid (pH 7.4, 37°C, recombinant CES1)
IC50: 0.000033 mM for 27-Hydroxycholesterol (pH 7.4, 37°C, recombinant CES1); 0.002 mM for (5Z,8Z,11Z,14Z)-eicosatetraenoic acid (pH 7.4, 37°C, recombinant CES1); 0.007 mM for (9Z)-octadecenoic acid (pH 7.4, 37°C, recombinant CES1); 0.007 mM for (10Z)-hexadecenoic acid (pH 7.4, 37°C, recombinant CES1); 0.0081 mM for 24(S),25-epoxycholesterol (pH 7.4, 37°C, recombinant CES1); 0.009 mM for tetradecanoic acid (pH 7.4, 37°C, recombinant CES1); 0.009 mM for (9Z,12Z)-octadecadienoic acid (pH 7.4, 37°C, recombinant CES1); 0.012 mM for (9Z)-tetradecenoic acid (pH 7.4, 37°C, recombinant CES1); 0.013 mM for 15-deoxy-DELTA12,14-prostaglandin J2 (pH 7.4, 37°C, recombinant CES1); 0.019 mM for (6Z,9Z,12Z)-octadecatrienoic acid (pH 7.4, 37°C, recombinant CES1); 0.025 mM for hexadecanoic acid (pH 7.4, 37°C, recombinant CES1); 0.027 mM for 11,12-epoxy-(5Z,8Z,14Z)-eicosatrienoic acid (pH 7.4, 37°C, recombinant CES1); 0.038 mM for 14,15-epoxy-(5Z,8Z,11Z)-eicosatrienoic acid (pH 7.4, 37°C, recombinant CES1); 0.1 mM for prostaglandin E2 (pH 7.4, 37°C, recombinant CES1); 0.1 mM for prostaglandin F2alpha (pH 7.4, 37°C, recombinant CES1); 0.1 mM for octadecanoic acid (pH 7.4, 37°C, recombinant CES1)
Source tissue: liver (CES1 and CES2, S9 fraction, HL1220 and HL1274); macrophage (CES1, no expression of CES2); monocyte (CES1, no expression of CES2); THP-1 cell (CES1, no expression of CES2)
pH optimum: 7.4 (assay at)
Temperature optimum: 37 °C (assay at)
Names used: carboxylesterase 1; CES1; CES2

Harada, T.; Nakagawa, Y.; Wadkins, R.M.; Potter, P.M.; Wheelock, C.E. Comparison of benzil and trifluoromethyl ketone (TFK)-mediated carboxylesterase inhibition using classical and 3D-quantitative structure-activity relationship analysis (2009), Bioorg. Med. Chem., 17, 149-164.
Organisms: Homo sapiens, Oryctolagus cuniculus
Natural substrates and products: camptothecin-11 + H2O -> ? (i.e. CPT-11, an anti-tumor agent) [Homo sapiens, Oryctolagus cuniculus]; clopidogrel + H2O -> (2S)-(2-chlorophenyl)(6,7-dihydrothieno[3,2-c]pyridin-5(4H)-yl)ethanoic acid + methanol (an anti-thrombogenic agent) [Homo sapiens, Oryctolagus cuniculus]; carboxylesterases are enzymes that hydrolyze a broad suite of endogenous and exogenous ester-containing compounds to the corresponding alcohol and carboxylic acid [Homo sapiens, Oryctolagus cuniculus]; oseltamivir + H2O -> ? (an anti-viral drug) [Homo sapiens, Oryctolagus cuniculus]
Substrates and products: camptothecin-11 + H2O -> ? (i.e. CPT-11) [Homo sapiens, Oryctolagus cuniculus]; clopidogrel + H2O -> (2S)-(2-chlorophenyl)(6,7-dihydrothieno[3,2-c]pyridin-5(4H)-yl)ethanoic acid + methanol [Homo sapiens, Oryctolagus cuniculus]; oseltamivir + H2O -> ? [Homo sapiens, Oryctolagus cuniculus]
Inhibitors (-): 1,1,1-trifluoro-3-(hexyloxy)propane-2,2-diol [Homo sapiens, Oryctolagus cuniculus]; 1,1,1-trifluoro-3-(hexylsulfanyl)propan-2-one [Homo sapiens, Oryctolagus cuniculus]; 1,1,1-trifluoro-3-(hexylsulfinyl)propane-2,2-diol [Homo sapiens, Oryctolagus cuniculus]; 1,1,1-trifluoro-3-(hexylsulfonyl)propane-2,2-diol [Homo sapiens, Oryctolagus cuniculus]; 1,1,1-trifluoro-3-(octylsulfanyl)propan-2-one [Homo sapiens, Oryctolagus cuniculus]; 1,1,1-trifluoro-3-(octylsulfinyl)propane-2,2-diol [Homo sapiens, Oryctolagus cuniculus]; 1,1,1-trifluoro-3-(octylsulfonyl)propane-2,2-diol [Homo sapiens, Oryctolagus cuniculus]; 1,1,1-trifluoro-3-[(2-phenylethyl)sulfanyl]propan-2-one [Homo sapiens, Oryctolagus cuniculus]; 1,1,1-trifluoro-3-[(2-phenylethyl)sulfonyl]propane-2,2-diol [Homo sapiens, Oryctolagus cuniculus]; 1,1,1-trifluorododecan-2-one [Homo sapiens, Oryctolagus cuniculus]; 1,2-bis(2-chlorophenyl)ethane-1,2-dione [Homo sapiens, Oryctolagus cuniculus]; 1,2-bis(3,4,5-trifluorophenyl)ethane-1,2-dione [Homo sapiens, Oryctolagus cuniculus]; 1,2-bis(3,5-difluorophenyl)ethane-1,2-dione [Homo sapiens, Oryctolagus cuniculus]; 1,2-bis(3-methoxyphenyl)ethane-1,2-dione [Homo sapiens, Oryctolagus cuniculus]; 1,2-bis(3-nitrophenyl)ethane-1,2-dione [Homo sapiens, Oryctolagus cuniculus]; 1,2-bis(4-bromo-2-methoxyphenyl)ethane-1,2-dione [Homo sapiens, Oryctolagus cuniculus]; 1,2-bis(4-bromo-3-nitrophenyl)ethane-1,2-dione [Homo sapiens, Oryctolagus cuniculus]; 1,2-bis(4-bromothiophen-2-yl)ethane-1,2-dione [Homo sapiens, Oryctolagus cuniculus]; 1,2-bis(4-chlorophenyl)ethane-1,2-dione [Homo sapiens, Oryctolagus cuniculus]; 1,2-bis(4-fluorophenyl)ethane-1,2-dione [Homo sapiens, Oryctolagus cuniculus]; 1,2-bis(4-methoxyphenyl)ethane-1,2-dione [Homo sapiens, Oryctolagus cuniculus]; 1,2-bis(4-methylphenyl)ethane-1,2-dione [Homo sapiens, Oryctolagus cuniculus]; 1,2-bis(5-bromothiophen-2-yl)ethane-1,2-dione [Homo sapiens, Oryctolagus cuniculus]; 1,2-di(furan-2-yl)ethane-1,2-dione [Homo sapiens, Oryctolagus cuniculus]; 1,2-di(naphthalen-2-yl)ethane-1,2-dione [Homo sapiens, Oryctolagus cuniculus]; 1,2-di(pyridin-2-yl)ethane-1,2-dione [Homo sapiens, Oryctolagus cuniculus]; 1,2-di(thiophen-2-yl)ethane-1,2-dione [Homo sapiens, Oryctolagus cuniculus]; 1,2-di(thiophen-3-yl)ethane-1,2-dione [Homo sapiens, Oryctolagus cuniculus]; 1,2-diphenylethane-1,2-dione [Homo sapiens, Oryctolagus cuniculus]; 1-(2,4-dinitrophenyl)-2-phenylethane-1,2-dione [Homo sapiens, Oryctolagus cuniculus]; 1-(2-chlorophenyl)-2-(3,4-dimethoxyphenyl)ethane-1,2-dione [Homo sapiens, Oryctolagus cuniculus]; 1-(3,4-dimethylphenyl)-2-phenylethane-1,2-dione [Homo sapiens, Oryctolagus cuniculus]; 1-(4-chlorophenyl)-2-(4-methylphenyl)ethane-1,2-dione [Homo sapiens, Oryctolagus cuniculus]; 1-(4-chlorophenyl)-2-phenylethane-1,2-dione [Homo sapiens, Oryctolagus cuniculus]; 1-(4-methoxyphenyl)-2-phenylethane-1,2-dione [Homo sapiens, Oryctolagus cuniculus]; 1-(4-methyl-3-nitrophenyl)-2-phenylethane-1,2-dione [Homo sapiens, Oryctolagus cuniculus]; 1-(4-methylphenyl)-2-phenylethane-1,2-dione [Homo sapiens, Oryctolagus cuniculus]; 1-(4-nitrophenyl)-2-phenylethane-1,2-dione [Homo sapiens, Oryctolagus cuniculus]; 1-(pentachlorophenyl)-2-(pentafluorophenyl)ethane-1,2-dione [Homo sapiens, Oryctolagus cuniculus]; 1-[4-(bromomethyl)phenyl]-2-phenylethane-1,2-dione [Homo sapiens, Oryctolagus cuniculus]; 1-[4-[oxo(phenyl)acetyl]phenyl]-2-phenylethane-1,2-dione [Homo sapiens, Oryctolagus cuniculus]; 3-(butylsulfanyl)-1,1,1-trifluoropropan-2-one [Homo sapiens, Oryctolagus cuniculus]; 3-(decylsulfanyl)-1,1,1-trifluoropropan-2-one [Homo sapiens, Oryctolagus cuniculus]; 3-(decylsulfinyl)-1,1,1-trifluoropropane-2,2-diol [Homo sapiens, Oryctolagus cuniculus]; 3-(decylsulfonyl)-1,1,1-trifluoropropane-2,2-diol [Homo sapiens, Oryctolagus cuniculus]; 3-(dodecylsulfanyl)-1,1,1-trifluoropropan-2-one [Homo sapiens, Oryctolagus cuniculus]; 3-(dodecylsulfinyl)-1,1,1-trifluoropropane-2,2-diol [Homo sapiens, Oryctolagus cuniculus]
Inhibitors (-): 3-(dodecylsulfonyl)-1,1,1-trifluoropropane-2,2-diol [Homo sapiens, Oryctolagus cuniculus]; 4-[oxo(phenyl)acetyl]benzoic acid [Homo sapiens, Oryctolagus cuniculus]; benzil [Homo sapiens, Oryctolagus cuniculus]; several different scaffolds capable of inhibiting carboxylesterases are e.g. organophosphates, carbamates, trifluoromethyl ketone-containing structures, and aromatic ethane-1,2-diones. Comparison of diverse benzil analogues and dione-based carboxylesterase and trifluoromethyl ketone inhibitors in carboxylesterase inhibition using classical and 3D-quantitative structure-activity relationship analysis, overview [Homo sapiens]; several different scaffolds capable of inhibiting carboxylesterases are e.g. organophosphates, carbamates, trifluoromethyl ketone-containing structures, and aromatic ethane-1,2-diones. Comparison of diverse benzil analogues and dione-based and trifluoromethyl ketone carboxylesterase inhibitors in carboxylesterase inhibition using classical and 3D-quantitative structure-activity relationship analysis, overview [Oryctolagus cuniculus]
Function: physiological function (carboxylesterases are involved in lipid homeostasis, including cholesterol metabolism and transport with a proposed role in the development of atherosclerosis) [Homo sapiens, Oryctolagus cuniculus]
Source tissue: commercial preparation (recombinant enzyme) [Oryctolagus cuniculus]; intestine (intestinal CE) [Homo sapiens]
Names used: carboxylesterase 1 [Homo sapiens]; CE1 [Homo sapiens]